Pathway figure: Formyl-Peptide Receptor 2 Signaling Redirects Glucose and Glutamine into Anabolic Pathways in Metabolic Reprogramming of Lung Cancer Cells
Paper: Formyl-Peptide Receptor 2 Signaling Redirects Glucose and Glutamine into Anabolic Pathways in Metabolic Reprogramming of Lung Cancer Cells. Tiziana Pecchillo Cimmino, et al. Antioxidants (Basel). 2022 Sep;11(9):1692. PMC9495820, F8
Text mining of the figure suggests these Homo sapiens genes: FPR2, CAD, ANXA1, GLS

Caption: FPR2 signaling triggers metabolic reprogramming of lung cancer cells. FPR2 stimulation increases the ribose 5-phosphate (Ribose-5P) concentration and stim-ulates the pentose phosphate pathway (PPP), thus promoting NADPH generation. WKYMVm and ANXA1 binding to FPR2 also induce enhanced transketolase (TKT) ac-tivity in the non-oxidative phase of the PPP and increases in the citrate and malate concentrations. In the cytosol, citrate can be converted in acetyl-CoA and oxaloacetate, and the latter can be converted into malate through malate dehydrogenase (MDH). Malate may contribute to NADPH generation through a reaction catalyzed by the malic enzyme (ME). FPR2 signaling induces an increase in the expression of the gluta-mine transporter ASCT2 and enhances the concentration of aspartate and glutamine, the pyrimidine nucleotide biosynthesis precursors. CAD, the multifunctional enzyme that participates in the three initial speed-limiting steps of de novo pyrimidine nucleo-tide synthesis, is phosphorylated at the Ser1859 residue in a NADPH oxidase-dependent manner upon the binding of WKYMVm and ANXA1 to the receptor. Therefore, the FPR2-mediated activation of CAD and enhanced concentrations of Ribose-5P, aspar-tate, and glutamine contribute to an increased de novo biosynthesis of nucleotides. Glutamine can be converted into glutamate by glutaminase (GLS). Glutamate can be converted into oxoalacetate and fuel the tricarboxylic acid cycle (TCA) that, in turn, increases the mitochondrial membrane potential. ME: Malic enzyme; MDH: Malate dehydrogenase; TKT: Transketolase; TALD: Transaldolase; GLS: Glutaminase; CAD: Carbamoyl-phosphate synthetase 2, aspartate transcarbamoylase, and dihydroorotase; Glucose-6P: Glucose 6 phosphate; 6P-gluconolactone: 6 phospho-gluconolactone; 6P-gluconate: 6-phospho-gluconate; Ribulose-5P: Ribulose 5-Phosphate; Ribose-5P: Ri-bose 5-phosphate.
